RHEA:13609: 1-phosphatidylinositol-3-phosphate 5-kinase

Enzyme classification: EC 2.7.1.150, 1-phosphatidylinositol-3-phosphate 5-kinase
Equation: a 1,2-diacyl-sn-glycero-3-phospho-(1D-myo-inositol-3-phosphate) + ATP = a 1,2-diacyl-sn-glycero-3-phospho-(1D-myo-inositol-3,5-bisphosphate) + ADP + H(+)
Left side:
- a 1,2-diacyl-sn-glycero-3-phospho-(1D-myo-inositol-3-phosphate) [1-phosphatidyl-1D-myo-inositol 3-phosphate(3−)]: CHEBI:58088; formula C11H15O16P2R2, charge -3; SMILES *C(=O)OC[C@H](COP(=O)([O-])O[C@@H]1[C@H](O)[C@H](OP(=O)([O-])[O-])[C@@H](O)[C@H](O)[C@H]1O)OC(*)=O
- ATP [ATP(4−)]: CHEBI:30616; formula C10H12N5O13P3, charge -4; SMILES Nc1ncnc2c1ncn2[C@@H]1O[C@H](COP(=O)([O-])OP(=O)([O-])OP(=O)([O-])[O-])[C@@H](O)[C@H]1O
Right side:
- a 1,2-diacyl-sn-glycero-3-phospho-(1D-myo-inositol-3,5-bisphosphate) [1-phosphatidyl-1D-myo-inositol 3,5-bisphosphate(5−)]: CHEBI:57923; formula C11H14O19P3R2, charge -5; SMILES *C(=O)OC[C@H](COP(=O)([O-])O[C@@H]1[C@H](O)[C@H](OP(=O)([O-])[O-])[C@@H](O)[C@H](OP(=O)([O-])[O-])[C@H]1O)OC(*)=O
- ADP [ADP(3−)]: CHEBI:456216; formula C10H12N5O10P2, charge -3; SMILES Nc1ncnc2c1ncn2[C@@H]1O[C@H](COP(=O)([O-])OP(=O)([O-])[O-])[C@@H](O)[C@H]1O
- H(+) [hydron]: CHEBI:15378; formula H, charge 1; SMILES [H+]
Reaction SMILES (left to right): *C(=O)OC[C@]([H])(COP(=O)([O-])O[C@@H]1[C@H](O)[C@H](OP(=O)([O-])[O-])[C@@H](O)[C@H](O)[C@H]1O)OC(*)=O.NC1=NC=NC2=C1N=CN2[C@@H]1O[C@H](COP(=O)([O-])OP(=O)([O-])OP(=O)([O-])[O-])[C@@H](O)[C@H]1O>>*C(=O)OC[C@]([H])(COP(=O)([O-])O[C@@H]1[C@H](O)[C@H](OP(=O)([O-])[O-])[C@@H](O)[C@H](OP(=O)([O-])[O-])[C@H]1O)OC(*)=O.NC1=NC=NC2=C1N=CN2[C@@H]1O[C@H](COP(=O)([O-])OP(=O)([O-])[O-])[C@@H](O)[C@H]1O.[H+]
Status: approved, chemically balanced.
Gene Ontology function: GO:0000285 1-phosphatidylinositol-3-phosphate 5-kinase activity
Cross-references: Reactome R-HSA-1675910.2; Reactome R-HSA-1675921.2; Reactome R-HSA-1676134.2; Reactome R-HSA-1676168.2; MetaCyc 2.7.1.150-RXN; KEGG R05802
General form of 1 reaction(s):
- 1,2-dihexadecanoyl-sn-glycero-3-phospho-(1D-myo-inositol-3-phosphate) + ATP = 1,2-dihexadecanoyl-sn-glycero-3-phospho-(1D-myo-inositol-3,5-bisphosphate) + ADP + H(+) (RHEA:42348)

Enzymes curated in Swiss-Prot (11 proteins, 7 organisms):
- Homo sapiens (Human): PIKFYVE, 1-phosphatidylinositol 3-phosphate 5-kinase (Q9Y2I7; physiological direction left-to-right; experimental; PMID:33098764, PMID:41639454, PMID:17556371)
- Mus musculus (Mouse): Pikfyve, 1-phosphatidylinositol 3-phosphate 5-kinase (Q9Z1T6; physiological direction left-to-right; experimental; PMID:10419465, PMID:10567352, PMID:11123925, PMID:21349843, PMID:23673157)
- Saccharomyces cerevisiae (strain ATCC 204508 / S288c) (Baker's yeast): FAB1, 1-phosphatidylinositol 3-phosphate 5-kinase FAB1 (P34756; experimental; PMID:9811604)
- Schizosaccharomyces pombe (strain 972 / ATCC 24843) (Fission yeast): fab1, 1-phosphatidylinositol 3-phosphate 5-kinase fab1 (O59722; experimental; PMID:11895483)
- Arabidopsis thaliana (Mouse-ear cress): FAB1A, 1-phosphatidylinositol-3-phosphate 5-kinase FAB1A (Q0WUR5; curator inference; PMID:21173023); PIP5K2, Phosphatidylinositol 4-phosphate 5-kinase 2 (Q8L796; physiological direction left-to-right; curator inference; PMID:19903693); FAB1B, 1-phosphatidylinositol-3-phosphate 5-kinase FAB1B (Q9LUM0; physiological direction left-to-right; curator inference; PMID:21173023); FAB1C, Putative 1-phosphatidylinositol-3-phosphate 5-kinase FAB1C (Q9SSJ8); FAB1D, Putative 1-phosphatidylinositol-3-phosphate 5-kinase FAB1D (Q9XID0)
- Dictyostelium discoideum (Social amoeba): pip5k3, 1-phosphatidylinositol 3-phosphate 5-kinase (B0G126; physiological direction left-to-right; by similarity)
- Drosophila melanogaster (Fruit fly): fab1, Putative 1-phosphatidylinositol 3-phosphate 5-kinase (O96838; physiological direction left-to-right; curator inference; PMID:16837550)

Literature: PMID:10567352, PMID:9811604
